CAPN10 (Homo sapiens): relations recorded in Comparative Toxicogenomics Database
This database curates links between chemicals and genes. Its gene-to-gene pairs are inferred by rule, often only because both genes are linked to the same chemical, so the cited papers may not show a direct effect.

CAPN10 has its expression controlled by PPARA [PMID 19710929].
CAPN10 is affected by Arsenic Trioxide [PMID 15761015]; acrolein [PMID 32699268]; aflatoxin B1 [PMID 21641981]; all-trans-retinoic acid [PMID 17218384]; alpha-pinene [PMID 32699268]; aristolochic acid A [PMID 33212167]; carbamazepine [PMID 24752500]; diazinon [PMID 22964155]; diclofenac [PMID 24752500]; doxorubicin [PMID 29803840]; glimepiride [PMID 33652124]; ozone [PMID 32699268]; perfluorohexanesulfonic acid [PMID 25812627]; perfluorononanoic acid [PMID 25812627]; perfluorooctane-1-sulfonic acid [PMID 25812627]; perfluorooctanoic acid [PMID 25812627]; pirinixic acid [PMID 19710929]; sunitinib [PMID 31533062]; urethane [PMID 28818685]; volatile organic compound [PMID 32699268]; zinc sulfate [PMID 16330358].